MNXR94837: Transport of 3,4-Dihydroxy-L-phenylalanine by LAT1 in association with 4F2hc, across the apical surface of the memebranes.

Reaction: L-leucine (MNXM1106761) [side 1] + L-dopa (MNXM279) [side 2] = L-leucine (MNXM1106761) [side 2] + L-dopa (MNXM279) [side 1]
Mass and charge balanced. Transport between compartments.
Compounds:
- L-leucine (MNXM1106761; chebi:57427), C6H13NO2, charge 0, SMILES CC(C)C[C@H]([NH3+])C(=O)[O-]
- L-dopa (MNXM279; chebi:57504), C9H11NO4, charge 0, SMILES [NH3+][C@@H](CC1=CC=C(O)C(O)=C1)C(=O)[O-]

The same reaction in each source database:
- BiGG 34DHPHELAT1tc (Transport of 3,4-Dihydroxy-L-phenylalanine by LAT1 in association with 4F2hc, across the apical surface of the memebranes.): L-Leucine [extracellular] + 3,4-Dihydroxy-L-phenylalanine [cytosol] = L-Leucine [cytosol] + 3,4-Dihydroxy-L-phenylalanine [extracellular]
- VMH 34DHPHELAT1tc: L-dopa [extracellular] + L-leucine [cytosol] => L-dopa [cytosol] + L-leucine [extracellular]
